Relations of Homo sapiens TMLHE in HumanCyc, through Pathway Commons
These relations were computed from reaction records, so a cited paper may support only one of the underlying steps.

TMLHE catalyses a step that follows the step catalysed by ABAT [PMID 11431483]; D2HGDH [PMID 7564244, 11431483, 15070399, 15754339, 16435184]; GOT1 [PMID 627563, 2225456, 3346220, 6930651, 7113743, 7460273 and 4 more]; GOT1L1 [PMID 11431483]; GPT [PMID 627563, 1931970, 9866202, 11431483, 11802770, 11863375 and 1 more]; GPT2 [PMID 627563, 9866202, 11431483, 11802770, 11863375, 16489927]; IDH1 [PMID 319948, 627563, 894284, 3003502, 4436326, 5114531 and 4 more]; IDH2 [PMID 11969, 319948, 627563, 894284, 3003502, 4436326 and 10 more]; L2HGDH [PMID 11431483, 15385440, 15548604, 15754339, 16005139]; PSAT1 [PMID 627563, 11431483, 11802770, 12633500].